Pathway figure: 7Alpha-Hydroxylase and (25R)26-hydroxylase pathways of oxysterol biosynthesis
Paper: Oxysterols as lipid mediators: Their biosynthetic genes, enzymes and metabolites. William J. Griffiths, et al. Prostaglandins Other Lipid Mediat. 2020 Apr;147:106381. PMC7081179, F1
Text mining of the figure suggests these Homo sapiens genes: CYP27A1, CYP7B1, HSD3B7, CYP8B1, AKR1D1, AKR1C4

Caption: 7α-Hydroxylase and (25R)26-hydroxylase pathways of oxysterol biosynthesis. The 7α-hydroxylase pathway starts with 7α-hydroxylation of cholesterol and the (25R)26-hydroxylase pathway begins with (25R)26-hydroxylation of cholesterol.
